Text mining of the figure suggests these Homo sapiens genes: MAVS, TBK1, CASP8, MYD88, IRF3, IRF7, NLRP3

Caption: RNA sensing and viral manipulation of TLR and RLR signaling pathways. (A) Foreign RNA sensing is mediated by TLR3, 7, and 8 in the endosomal compartment. These signals are transduced via TRIF in the case of TLR3 and by intermediary of MYD88 for TLR7 and TLR8. Their activation leads to the production of type I IFNs via IRF3/7 and to the expression of other genes such as IL-1β and NLRP3 via the NF-κB pathway. HBV has been reported to impair TLR signaling pathways via decreased expression of TLR3. Similarly, HCV affects TLR signaling by decreasing the presence of dsRNA in endosomes and via NS3/4A-mediated degradation of TRIF. (B) Foreign RNA sensing is mediated by MDA5 and RIG-I in the cytoplasmic compartment. K63-linked ubiquitination of RIG-I by RIPLET is necessary for its activation. MDA5 and RIG-I signals converge in the activation of MAVS and are carried via TRAF, TBK1 and IKKϵ for the induction of IFNs, or via IKKα, IKKβ, and IKKγ for induction of the NF-κB pathway. Alternatively, MAVS signaling can also induce apoptosis via activation of caspase 8. HBV has been reported to impair RLR signaling pathways via miR-146a–mediated downregulation of RIG-I. Similarly, HCV affects RLR signaling via NS3/4A-mediated degradation of RIPLET and MAVS.
Paper: Nucleic Acid-Induced Signaling in Chronic Viral Liver Disease. Armando Andres Roca Suarez, et al. Front Immunol. 2020;11:624034. PMC7892431, F1
Pathway figure: RNA sensing and viral manipulation of TLR and RLR signaling pathways
